Reaction: calcitriol (MNXM1370932) + 2 an oxidized ferredoxin [iron-sulfur] cluster (MNXM178) + H2O (WATER) = calcidiol (MNXM1371241) + 2 a reduced ferredoxin [iron-sulfur] cluster (MNXM169) + 2 H(+) (MNXM1) + O2 (MNXM735438)
Mass and charge balanced.
Compounds:
- calcitriol (MNXM1370932; chebi:17823), C27H44O3, charge 0, SMILES C=C1/C(=C\C=C2/CCC[C@]3(C)[C@@H]([C@H](C)CCCC(C)(C)O)CC[C@@H]23)C[C@@H](O)C[C@@H]1O
- an oxidized ferredoxin [iron-sulfur] cluster (MNXM178; metacycM:Oxidized-ferredoxins), Fe2S2*8, charge 2, SMILES [*][*][Fe+3]1([*][*])[S-2][Fe+3]([*][*])([*][*])[S-2]1
- H2O (WATER; mnx:WATER), H2O, charge 0, SMILES [H]O[H]
- calcidiol (MNXM1371241; metacycM:CALCIDIOL), C27H44O2, charge 0, SMILES C=C1CC[C@H](O)C/C1=C\C=C1/CCC[C@]2(C)[C@@H]([C@H](C)CCCC(C)(C)O)CC[C@@H]12
- a reduced ferredoxin [iron-sulfur] cluster (MNXM169; metacycM:Reduced-ferredoxins), Fe2S2*8, charge 1, SMILES [*][*][Fe+2]1([*][*])[S-2][Fe+3]([*][*])([*][*])[S-2]1
- H(+) (MNXM1; mnx:PROTON), H, charge 1, SMILES [H+]
- O2 (MNXM735438; chebi:15379), O2, charge 0, SMILES O=O

The same reaction in each source database:
- MetaCyc: calcidiol + 2 a reduced ferredoxin [iron-sulfur] cluster + dioxygen + 2 H+ => calcitriol + 2 an oxidized ferredoxin [iron-sulfur] cluster + H2O

Names: vitamin D 1,25-hydroxylase
EC numbers: 1.14.15.22 (vitamin D 1,25-hydroxylase)
Source identifiers: MetaCyc RXN-18215
MetaNetX MNXR151068
